Curated chemical-gene interactions, Comparative Toxicogenomics Database (part 1 of 2)
Organism: Homo sapiens

The compound results in decreased expression of protein:
- CCND1, CDK4, PTGS2 (PMID 27087167)
- CD70 (PMID 26828592)
- MAGEA1 (PMID 26640592)
- MYC (PMID 26284497)

The compound results in increased expression of mRNA:
- MLANA, PMEL, TYR (PMID 26640592)
- CCL2, HIF1A (PMID 26684239)

The compound results in increased expression of protein:
- MLANA, PMEL, TYR, TYRP1 (PMID 26640592)

The compound results in decreased phosphorylation of protein:
- MAPK1, MAPK3 (PMID 26668268)

The compound results in increased phosphorylation of protein:
- MAPK1, MAPK3 (PMID 26640592)

The compound affects the localization of protein:
- WWTR1, YAP1 (PMID 26668268)

The compound results in decreased activity of protein:
- BRAF (PMID 20823850)

The compound results in decreased activity of protein mutant form:
- BRAF (PMID 23237741)

The compound results in increased secretion of protein:
- CCL2 (PMID 26684239)

The compound results in decreased expression of:
- DIO3 (PMID 26825960)

The compound results in decreased expression of mRNA:
- MAGEA1 (PMID 26640592)

The compound affects the expression of protein:
- MITF (PMID 26640592)

The compound results in decreased cleavage of protein:
- SREBF1 (PMID 29950559)

The compound results in decreased expression of mRNA alternative form:
- SREBF1 (PMID 29950559)

Interactions in context:
- [BRAF protein affects the susceptibility to the compound] which affects the expression of ACACA mRNA (PMID 29950559)
- trametinib affects the reaction [[BRAF protein affects the susceptibility to the compound] which affects the expression of ACACA mRNA] (PMID 29950559)
- [BRAF protein affects the susceptibility to the compound] which affects the expression of ACLY mRNA (PMID 29950559)
- trametinib affects the reaction [[BRAF protein affects the susceptibility to the compound] which affects the expression of ACLY mRNA] (PMID 29950559)
- [(+)-JQ1 compound co-treated with the compound] results in decreased expression of AKT1 mRNA (PMID 27169980)
- [(+)-JQ1 compound co-treated with the compound] results in decreased expression of APAF1 mRNA (PMID 27169980)
- [(+)-JQ1 compound co-treated with the compound] results in increased expression of BAD protein (PMID 27169980)
- [(+)-JQ1 compound co-treated with the compound] results in increased expression of BAX protein (PMID 27169980)
- [BRAF protein mutant form results in increased susceptibility to the compound] which results in increased expression of BBC3 protein (PMID 27689874)
- [MET protein affects the susceptibility to HGF protein] affects the reaction [[BRAF protein mutant form results in increased susceptibility to the compound] which results in increased expression of BBC3 protein] (PMID 27689874)
- [(+)-JQ1 compound co-treated with the compound] results in decreased expression of BCL2 mRNA (PMID 27169980)
- [(+)-JQ1 compound co-treated with the compound] results in decreased expression of BCL2L1 mRNA (PMID 27169980)
- [BRAF protein mutant form results in increased susceptibility to the compound] which results in increased expression of BCL2L11 protein (PMID 27689874)
- [MET protein affects the susceptibility to HGF protein] affects the reaction [[BRAF protein mutant form results in increased susceptibility to the compound] which results in increased expression of BCL2L11 protein] (PMID 27689874)
- [(+)-JQ1 compound co-treated with the compound] results in decreased expression of BIRC5 mRNA (PMID 27169980)
- A-1155463 inhibits the reaction [[MET protein affects the susceptibility to HGF protein] affects the reaction [BRAF protein mutant form results in increased susceptibility to the compound]] (PMID 27689874)
- ABT-737 inhibits the reaction [[MET protein affects the susceptibility to HGF protein] affects the reaction [BRAF protein mutant form results in increased susceptibility to the compound]] (PMID 27689874)
- betulin affects the reaction [BRAF protein affects the reaction [the compound results in decreased cleavage of SREBF1 protein]] (PMID 29950559)
- betulin affects the reaction [BRAF protein affects the susceptibility to the compound] (PMID 29950559)
- BRAF gene mutant form results in increased susceptibility to the compound (PMID 21185263)
- BRAF protein affects the reaction [the compound results in decreased cleavage of SREBF1 protein] (PMID 29950559)
- BRAF protein affects the reaction [the compound results in decreased expression of CD70 protein] (PMID 26828592)
- BRAF protein affects the susceptibility to the compound (PMID 29950559)
- [BRAF protein affects the susceptibility to the compound] which affects the cleavage of SREBF1 protein (PMID 29950559)
- [BRAF protein affects the susceptibility to the compound] which affects the expression of FASN mRNA (PMID 29950559)
- BRAF protein mutant form affects the reaction [[TSHB protein co-treated with the compound] affects the expression of SLC5A5 mRNA] (PMID 26751190)
- BRAF protein mutant form affects the reaction [[TSHB protein co-treated with the compound] affects the expression of TG mRNA] (PMID 26751190)
- BRAF protein mutant form affects the reaction [[TSHB protein co-treated with the compound] affects the expression of TPO mRNA] (PMID 26751190)
- BRAF protein mutant form affects the reaction [[TSHB protein co-treated with the compound] affects the expression of TSHR mRNA] (PMID 26751190)
- BRAF protein mutant form affects the reaction [Vorinostat affects the reaction [[TSHB protein co-treated with the compound] affects the expression of SLC5A5 mRNA]] (PMID 26751190)
- BRAF protein mutant form affects the reaction [Vorinostat affects the reaction [[TSHB protein co-treated with the compound] affects the expression of TG mRNA]] (PMID 26751190)
- BRAF protein mutant form affects the reaction [Vorinostat affects the reaction [[TSHB protein co-treated with the compound] affects the expression of TPO mRNA]] (PMID 26751190)
- BRAF protein mutant form affects the reaction [Vorinostat affects the reaction [[TSHB protein co-treated with the compound] affects the expression of TSHR mRNA]] (PMID 26751190)
- BRAF protein mutant form affects the susceptibility to the compound (PMID 26751190, 27222248)
- [BRAF protein mutant form affects the susceptibility to the compound] which affects the expression of SLC5A5 mRNA (PMID 26751190)
- [BRAF protein mutant form affects the susceptibility to the compound] which affects the expression of TG mRNA (PMID 26751190)
- [BRAF protein mutant form affects the susceptibility to the compound] which affects the expression of TPO mRNA (PMID 26751190)
- [BRAF protein mutant form affects the susceptibility to the compound] which affects the expression of TSHR mRNA (PMID 26751190)
- [BRAF protein mutant form affects the susceptibility to the compound] which results in decreased expression of TNFRSF10B protein (PMID 27222248)
- [BRAF protein mutant form affects the susceptibility to the compound] which results in decreased phosphorylation of MAPK1 protein (PMID 27222248)
- [BRAF protein mutant form affects the susceptibility to the compound] which results in decreased phosphorylation of MAPK3 protein (PMID 27222248)
- BRAF protein mutant form inhibits the reaction [the compound results in increased phosphorylation of MAPK1 protein] (PMID 26751190)
- BRAF protein mutant form inhibits the reaction [the compound results in increased phosphorylation of MAPK3 protein] (PMID 26751190)
- BRAF protein mutant form results in increased susceptibility to the compound (PMID 26828592, 26978007, 27689874)
- [BRAF protein mutant form results in increased susceptibility to the compound] which results in decreased expression of CD70 protein (PMID 26828592)
- [BRAF protein mutant form results in increased susceptibility to the compound] which results in decreased phosphorylation of MAPK1 protein (PMID 27689874)
- [BRAF protein mutant form results in increased susceptibility to the compound] which results in decreased phosphorylation of MAPK3 protein (PMID 27689874)
- CCND1 protein inhibits the reaction [BRAF protein mutant form results in increased susceptibility to the compound] (PMID 26978007)
- fatostatin affects the reaction [BRAF protein affects the reaction [the compound results in decreased cleavage of SREBF1 protein]] (PMID 29950559)
- fatostatin affects the reaction [BRAF protein affects the susceptibility to the compound] (PMID 29950559)
- MAPK1 protein modified form inhibits the reaction [BRAF protein mutant form results in increased susceptibility to the compound] (PMID 26978007)
- MAPK3 protein modified form inhibits the reaction [BRAF protein mutant form results in increased susceptibility to the compound] (PMID 26978007)
- [MET protein affects the susceptibility to HGF protein] affects the reaction [BRAF protein mutant form results in increased susceptibility to the compound] (PMID 27689874)
- trametinib affects the reaction [[BRAF protein affects the susceptibility to the compound] which affects the cleavage of SREBF1 protein] (PMID 29950559)
- trametinib affects the reaction [[BRAF protein affects the susceptibility to the compound] which affects the expression of FASN mRNA] (PMID 29950559)
- trametinib affects the reaction [[BRAF protein affects the susceptibility to the compound] which affects the phosphorylation of MAPK1 protein] (PMID 29950559)
- trametinib affects the reaction [[BRAF protein affects the susceptibility to the compound] which affects the phosphorylation of MAPK3 protein] (PMID 29950559)
- the compound inhibits the reaction [BRAF protein mutant form results in increased phosphorylation of BRAF protein] (PMID 26640592)
- the compound inhibits the reaction [BRAF protein mutant form results in increased phosphorylation of MAPK1 protein] (PMID 26640592)
- the compound inhibits the reaction [BRAF protein mutant form results in increased phosphorylation of MAPK3 protein] (PMID 26640592)
- Vorinostat affects the reaction [[BRAF protein mutant form affects the susceptibility to the compound] affects the reaction [TSHB protein affects the expression of SLC5A5 mRNA]] (PMID 26751190)
- Vorinostat affects the reaction [[BRAF protein mutant form affects the susceptibility to the compound] which affects the expression of SLC5A5 mRNA] (PMID 26751190)
- Vorinostat affects the reaction [[BRAF protein mutant form affects the susceptibility to the compound] which affects the expression of TG mRNA] (PMID 26751190)
- Vorinostat affects the reaction [[BRAF protein mutant form affects the susceptibility to the compound] which affects the expression of TPO mRNA] (PMID 26751190)
- Vorinostat affects the reaction [[BRAF protein mutant form affects the susceptibility to the compound] which affects the expression of TSHR mRNA] (PMID 26751190)
- AZD 6244 inhibits the reaction [[KRAS protein mutant form affects the susceptibility to the compound] promotes the reaction [TNFRSF10B protein results in increased cleavage of CASP3 protein]] (PMID 27222248)
- [KRAS protein mutant form affects the susceptibility to the compound] promotes the reaction [TNFRSF10B protein results in increased cleavage of CASP3 protein] (PMID 27222248)
- RAF1 protein affects the reaction [[KRAS protein mutant form affects the susceptibility to the compound] promotes the reaction [TNFRSF10B protein results in increased cleavage of CASP3 protein]] (PMID 27222248)
- AZD 6244 inhibits the reaction [[KRAS protein mutant form affects the susceptibility to the compound] promotes the reaction [TNFRSF10B protein results in increased cleavage of CASP8 protein]] (PMID 27222248)
- [KRAS protein mutant form affects the susceptibility to the compound] promotes the reaction [TNFRSF10B protein results in increased cleavage of CASP8 protein] (PMID 27222248)
- RAF1 protein affects the reaction [[KRAS protein mutant form affects the susceptibility to the compound] promotes the reaction [TNFRSF10B protein results in increased cleavage of CASP8 protein]] (PMID 27222248)
- CCL2 protein results in decreased susceptibility to the compound (PMID 26684239)
- [(+)-JQ1 compound co-treated with the compound] results in decreased expression of CCNB1 mRNA (PMID 27169980)
- [(+)-JQ1 compound co-treated with the compound] results in decreased expression of CCNE1 mRNA (PMID 27169980)
- [(+)-JQ1 compound co-treated with the compound] results in increased expression of CD40 protein (PMID 27169980)
- [(+)-JQ1 compound co-treated with the compound] results in increased expression of CD40LG protein (PMID 27169980)
- [(+)-JQ1 compound co-treated with the compound] results in decreased expression of CDC25A mRNA (PMID 27169980)
- [(+)-JQ1 compound co-treated with the compound] results in decreased expression of CDC25C mRNA (PMID 27169980)
- [(+)-JQ1 compound co-treated with the compound] results in increased expression of CDKN1B protein (PMID 27169980)
- [(+)-JQ1 compound co-treated with the compound] results in decreased expression of CHEK1 mRNA (PMID 27169980)
- DDIT3 protein affects the reaction [[KRAS protein mutant form affects the susceptibility to the compound] which results in increased expression of TNFRSF10B protein] (PMID 27222248)
- [KRAS protein mutant form affects the susceptibility to the compound] which results in increased expression of DDIT3 protein (PMID 27222248)
- [(+)-JQ1 compound co-treated with the compound] results in decreased expression of E2F1 mRNA (PMID 27169980)
- [(+)-JQ1 compound co-treated with the compound] results in increased expression of EHF mRNA (PMID 27169980)
- ELK1 protein affects the reaction [[KRAS protein mutant form affects the susceptibility to the compound] which results in increased expression of TNFRSF10B protein] (PMID 27222248)
- [KRAS protein mutant form affects the susceptibility to the compound] which results in increased phosphorylation of ELK1 protein (PMID 27222248)
- [KRAS protein mutant form affects the susceptibility to the compound] which results in increased expression of ERN1 protein (PMID 27222248)
- [(+)-JQ1 compound co-treated with the compound] results in decreased expression of EZH2 mRNA (PMID 27169980)
- [(+)-JQ1 compound co-treated with the compound] results in increased expression of FASLG protein (PMID 27169980)
- HSPA1A protein results in decreased susceptibility to the compound (PMID 26984758)
- [KRAS protein mutant form affects the susceptibility to the compound] which results in increased expression of HSPA5 protein (PMID 27222248)
- [(+)-JQ1 compound co-treated with the compound] results in increased expression of HTRA1 protein (PMID 27169980)
- [(+)-JQ1 compound co-treated with the compound] results in increased expression of IGFBP1 protein (PMID 27169980)
- [(+)-JQ1 compound co-treated with the compound] results in increased expression of IGFBP2 protein (PMID 27169980)
- [(+)-JQ1 compound co-treated with the compound] results in increased expression of IGFBP6 protein (PMID 27169980)
- AZD 6244 inhibits the reaction [KRAS protein mutant form affects the susceptibility to the compound] (PMID 27222248)
- AZD 6244 inhibits the reaction [[KRAS protein mutant form affects the susceptibility to the compound] promotes the reaction [TNFRSF10B protein results in increased cleavage of PARP1 protein]] (PMID 27222248)
- AZD 6244 inhibits the reaction [[KRAS protein mutant form affects the susceptibility to the compound] which results in increased expression of TNFRSF10B protein] (PMID 27222248)
- AZD 6244 inhibits the reaction [[KRAS protein mutant form affects the susceptibility to the compound] which results in increased phosphorylation of MAPK1 protein] (PMID 27222248)
- AZD 6244 inhibits the reaction [[KRAS protein mutant form affects the susceptibility to the compound] which results in increased phosphorylation of MAPK3 protein] (PMID 27222248)
- Dactinomycin inhibits the reaction [[KRAS protein mutant form affects the susceptibility to the compound] which results in increased expression of TNFRSF10B mRNA] (PMID 27222248)
- KRAS protein mutant form affects the susceptibility to the compound (PMID 27222248)
- [KRAS protein mutant form affects the susceptibility to the compound] promotes the reaction [TNFRSF10B protein results in increased cleavage of PARP1 protein] (PMID 27222248)
- [KRAS protein mutant form affects the susceptibility to the compound] which results in increased expression of TNFRSF10B mRNA (PMID 27222248)
- [KRAS protein mutant form affects the susceptibility to the compound] which results in increased expression of TNFRSF10B protein (PMID 27222248)
- [KRAS protein mutant form affects the susceptibility to the compound] which results in increased phosphorylation of MAPK1 protein (PMID 27222248)
- [KRAS protein mutant form affects the susceptibility to the compound] which results in increased phosphorylation of MAPK3 protein (PMID 27222248)
- MAPK1 protein affects the reaction [[KRAS protein mutant form affects the susceptibility to the compound] which results in increased expression of TNFRSF10B protein] (PMID 27222248)
- MAPK3 protein affects the reaction [[KRAS protein mutant form affects the susceptibility to the compound] which results in increased expression of TNFRSF10B protein] (PMID 27222248)
- RAF1 protein affects the reaction [[KRAS protein mutant form affects the susceptibility to the compound] promotes the reaction [TNFRSF10B protein results in increased cleavage of PARP1 protein]] (PMID 27222248)
- RAF1 protein affects the reaction [[KRAS protein mutant form affects the susceptibility to the compound] which results in increased expression of TNFRSF10B protein] (PMID 27222248)
- RAF1 protein affects the reaction [[KRAS protein mutant form affects the susceptibility to the compound] which results in increased phosphorylation of MAPK1 protein] (PMID 27222248)
- RAF1 protein affects the reaction [[KRAS protein mutant form affects the susceptibility to the compound] which results in increased phosphorylation of MAPK3 protein] (PMID 27222248)
- the compound promotes the reaction [KRAS protein mutant form results in increased expression of TNFRSF10B mRNA] (PMID 27222248)
- the compound promotes the reaction [KRAS protein mutant form results in increased expression of TNFRSF10B protein] (PMID 27222248)
- the compound promotes the reaction [KRAS protein mutant form results in increased phosphorylation of MAPK1 protein] (PMID 27222248)
- the compound promotes the reaction [KRAS protein mutant form results in increased phosphorylation of MAPK3 protein] (PMID 27222248)
- [the compound co-treated with 3,5-bis((4-nitrophenyl)methylidene)-1-prop-2-enoylpiperidin-4-one] affects the localization of MAP1LC3A protein (PMID 35648318)
- [NRAS protein mutant form affects the susceptibility to the compound] which results in increased phosphorylation of MAPK1 protein (PMID 27222248)
- [YAP1 protein mutant form results in decreased susceptibility to the compound] inhibits the reaction [the compound results in decreased phosphorylation of MAPK1 protein] (PMID 26668268)
- [NRAS protein mutant form affects the susceptibility to the compound] which results in increased phosphorylation of MAPK3 protein (PMID 27222248)
- [YAP1 protein mutant form results in decreased susceptibility to the compound] inhibits the reaction [the compound results in decreased phosphorylation of MAPK3 protein] (PMID 26668268)
- [(+)-JQ1 compound co-treated with the compound] results in decreased expression of MCL1 mRNA (PMID 27169980)
- [the compound co-treated with 3,5-bis((4-nitrophenyl)methylidene)-1-prop-2-enoylpiperidin-4-one] results in decreased expression of MKI67 protein (PMID 35648318)
- [(+)-JQ1 compound co-treated with the compound] results in decreased expression of MMP1 mRNA (PMID 27169980)
- (+)-JQ1 compound promotes the reaction [the compound results in decreased expression of MYC protein] (PMID 26284497)
- the compound promotes the reaction [(+)-JQ1 compound results in decreased expression of MYC protein] (PMID 26284497)
- [YAP1 protein mutant form results in decreased susceptibility to the compound] inhibits the reaction [the compound results in decreased expression of MYC protein] (PMID 26668268)
- NRAS protein mutant form affects the susceptibility to the compound (PMID 27222248)
- [NRAS protein mutant form affects the susceptibility to the compound] which results in increased expression of TNFRSF10B protein (PMID 27222248)
- [the compound co-treated with 3,5-bis((4-nitrophenyl)methylidene)-1-prop-2-enoylpiperidin-4-one] results in increased cleavage of PARP1 protein (PMID 35648318)
- [TSHB protein co-treated with the compound] affects the expression of SLC5A5 mRNA (PMID 26751190)
- TSHB protein promotes the reaction [[the compound co-treated with Vorinostat] results in increased expression of SLC5A5 protein] (PMID 26751190)
- [the compound co-treated with Vorinostat] results in increased expression of SLC5A5 protein (PMID 26751190)
- Vorinostat affects the reaction [[TSHB protein co-treated with the compound] affects the expression of SLC5A5 mRNA] (PMID 26751190)
- [TSHB protein co-treated with the compound] affects the expression of TG mRNA (PMID 26751190)
- Vorinostat affects the reaction [[TSHB protein co-treated with the compound] affects the expression of TG mRNA] (PMID 26751190)
- [(+)-JQ1 compound co-treated with the compound] results in decreased expression of TGFA mRNA (PMID 27169980)
- [(+)-JQ1 compound co-treated with the compound] results in decreased expression of TGFB1 mRNA (PMID 27169980)
- [(+)-JQ1 compound co-treated with the compound] results in increased expression of TNF protein (PMID 27169980)
- [(+)-JQ1 compound co-treated with the compound] results in increased expression of TNFB protein (PMID 27169980)
- [(+)-JQ1 compound co-treated with the compound] results in increased expression of TNFRSF10A protein (PMID 27169980)
- [(+)-JQ1 compound co-treated with the compound] results in increased expression of TNFRSF10B protein (PMID 27169980)

Compound: Vemurafenib (MeSH D000077484)
